S-adenosyl-L-methionine:2-nonaprenyl-3-methyl-5-hydroxy-6-methoxy-1,4-benzoquinone 3-O-methyltransferase
KEGG reaction R07235

## Equation
S-Adenosyl-L-methionine + 3-Demethylubiquinone-9 <=> S-Adenosyl-L-homocysteine + Ubiquinone-9

## Pathways
rn00130
Ubiquinone and other terpenoid-quinone biosynthesis

## Enzymes
3-demethylubiquinol 3-O-methyltransferase (EC 2.1.1.64)

## Orthologs
polyprenyldihydroxybenzoate methyltransferase / 3-demethylubiquinol 3-O-methyltransferase (COQ3, K00591): human COQ3; budding yeast COQ3; Arabidopsis COQ3

## Cross-references
RHEA: 17052
